Organism: Burkholderia multivorans (strain ATCC 17616 / 249)

Member: 2-dehydro-3-deoxyphosphooctonate aldolase, gene kdsA (Bmul_1162), UniProt A9AGW1, EC 2.5.1.55
  D-arabinose 5-phosphate + phosphoenolpyruvate + H2O = 3-deoxy-alpha-D-manno-2-octulosonate-8-phosphate + phosphate [RHEA:14053]
  Location: Cytoplasm
  Evidence for the pathway: by sequence model
Member: 3-deoxy-manno-octulosonate cytidylyltransferase, gene kdsB (Bmul_0749), UniProt A9AGK2, EC 2.7.7.38
  3-deoxy-alpha-D-manno-oct-2-ulosonate + CTP = CMP-3-deoxy-beta-D-manno-octulosonate + diphosphate [RHEA:23448]
  Location: Cytoplasm
  Function: Activates KDO (a required 8-carbon sugar) for incorporation into bacterial lipopolysaccharide in Gram-negative bacteria.
  Evidence for the pathway: by sequence model

Pathway: lipopolysaccharide biosynthesis (bacterial outer membrane biogenesis) in Burkholderia multivorans (strain ATCC 17616 / 249).
